Data on one enzyme class from the literature (BRENDA) (part 2 of 2)
Substrates and products in Rattus norvegicus: Hippuryl-L-Arg + H2O -> Hippuric acid + L-Arg [Barabe 1991]; hippuryl-L-His-L-Leu + H2O -> hippuryl-L-His + L-Leu [Barabe 1991]; Hippuryl-L-Lys + H2O -> Hippuric acid + L-Lys [Barabe 1991]; hippuryl-L-Lys-L-Leu + H2O -> hippuryl-L-Lys + L-Leu [Barabe 1991]; hippuryl-Arg + H2O -> hippuric acid + Arg [Komura 2002]
Inhibitors (-) in Rattus norvegicus: 1,10-phenanthroline [Barabe 1991]; 2-mercaptomethyl-3-guanidinoethylthiopropanoic acid [Barabe 1991]; EDTA [Barabe 1991]; phosphormaidon [Barabe 1991]; EF6265 (i.e. (S)-7-amino-2-[([(R)-2-methyl-1-(3-phenylpropanoylamino)propyl]hydroxyphosphinoyl)methyl]heptanoic acid, IC50: 0.0128 mM) [Suzuki 2004]
IC50 in Rattus norvegicus: 0.0128 mM for EF6265 (i.e. (S)-7-amino-2-[([(R)-2-methyl-1-(3-phenylpropanoylamino)propyl]hydroxyphosphinoyl)methyl]heptanoic acid, IC50: 0.0128 mM) [Suzuki 2004]
KM in Rattus norvegicus: 6.93 mM for hippuryl-L-Arg [Barabe 1991]; 35.8 mM for Hippuryl-L-Lys [Barabe 1991]
Localisation in Rattus norvegicus: microsome [Orawski 1989]; extracellular [Suzuki 2004]
Source tissue in Rattus norvegicus: plasma [Barabe 1991, Kato 2000]; lung [Orawski 1989]; blood plasma [Suzuki 2004, Komura 2002]
Thermal stability in Rattus norvegicus: 37 °C (no loss of activity for up to 25 min) [Komura 2002]
Cloning in Rattus norvegicus: expression in CHO cells [Kato 2000]
Substrates and products in Phodopus sungorus: dansyl-Phe-Ala-Arg + H2O -> dansyl-Phe-Ala + L-arginine [Helwig 2013]
Specific activity in Phodopus sungorus: higher activity is detected in in short-day (SD; 8 : 16 h light/dark) acclimatised hamsters [Helwig 2013]
Expression in Phodopus sungorus: up-regulated (higher expression is detected in in short-day (SD; 8 : 16 h light/dark) acclimatised hamsters) [Helwig 2013]
Source tissue in Phodopus sungorus: hypothalamus (higher expression is detected in in short-day (SD; 8 : 16 h light/dark) acclimatised hamsters) [Helwig 2013]
pH optimum in Phodopus sungorus: 5.5 (assay at) [Helwig 2013]
Temperature optimum in Phodopus sungorus: 37 °C (assay at) [Helwig 2013]
Substrates and products in Streptococcus mitis: furylacryloyl-Ala-L-Lys + H2O -> furylacryloylalanine-Ala + Lys (low reaction rate) [Linder 1994]; Hippuryl-L-Arg + H2O -> Hippuric acid + L-Arg [Linder 1994]
Localisation in Streptococcus mitis: cell wall [Linder 1994]
Molecular weight in Streptococcus mitis: 122000 Da (gel filtration) [Linder 1994]
pH optimum in Streptococcus mitis: 7.2 [Linder 1994]
pH range in Streptococcus mitis: 5.5-8.5 (pH 5.5: about 65% of maximal activity, pH 8.5: about 50% of maximal activity) [Linder 1994]
Function in Danio rerio: malfunction (the knockdown of cpn1 by morpholino injection impairs the growth of intersegmental vessels and caudal vein plexus. Loss of cpn1 affects the expression of the vascular markers flt4, mrc1, flk, stabilin, and ephrinb2) [Wu 2017]; physiological function (cpn1 is involved in vascular development of zebrafish) [Wu 2017]
Source tissue in Danio rerio: blood vessel (cpn1 mRNA is expressed in developing vessels of the embryo) [Wu 2017]; embryo [Wu 2017]
Substrates and products in Cavia porcellus / Oryctolagus cuniculus: hippuryl-Arg + H2O -> hippuric acid + Arg [Komura 2002]
Source tissue in Cavia porcellus / Oryctolagus cuniculus: blood plasma [Komura 2002]
Thermal stability in Cavia porcellus / Oryctolagus cuniculus: 37 °C (no loss of activity for up to 25 min) [Komura 2002]
Localisation in Bos taurus: microsome [Orawski 1989]
Source tissue in Bos taurus: lung [Orawski 1989]

Enzyme: EC 3.4.17.3: lysine carboxypeptidase.
Protein in Rattus norvegicus: enzyme form CN1 and CN2 [Barabe 1991]; studied in [Orawski 1989, Kato 2000, Komura 2002]; male Wistar rats [Suzuki 2004]
Names used in Rattus norvegicus: CPN [Suzuki 2004, Kato 2000]; carboxypeptidase N [Kato 2000]
Protein in Phodopus sungorus: studied in [Helwig 2013]
Names used in Phodopus sungorus: CPE [Helwig 2013]
Protein in Streptococcus mitis: ATCC 15909 [Linder 1994]
Protein in Danio rerio: U3JB00 [Wu 2017]
Names used in Danio rerio: carboxypeptidase N1 [Wu 2017]; CPN1 [Wu 2017]
Protein in Cavia porcellus / Oryctolagus cuniculus: studied in [Komura 2002]
Protein in Bos taurus: studied in [Orawski 1989]

References:
[Linder 1994] Linder, L.E.; Sund, M.L.; Lönnies, H. Isolation and purification of cell wall-associated arginine carboxypeptidase from Streptococcus mitis ATCC 15909 (1994), Curr. Microbiol., 28, 91-96.
[Barabe 1991] Barabe, J.; Huberdeau, D. A micromethod for the determination of the activities of kininases in rat plasma. Kinetics and inhibitory characteristics (1991), Biochem. Pharmacol., 41, 821-827.
[Orawski 1989] Orawski, A.T.; Susz, J.P.; Simmons, W.H. Metabolism of bradykinin by multiple coexisting membrane-bound peptidases in lung: techniques for investigating the role of each peptidase using specific inhibitors (1989), Adv. Exp. Med. Biol., 247B, 355-364.
[Suzuki 2004] Suzuki, K.; Muto, Y.; Fushihara, K.; Kanemoto, K.; Iida, H.; Sato, E.; Kikuchi, C.; Matsushima, T.; Kato, E.; Nomoto, M.; Yoshioka, S.; Ishii, H. Enhancement of fibrinolysis by EF6265 [(S)-7-amino-2-[[[(R)-2-methyl-1-(3-phenylpropanoylamino)propyl]hydroxypho sphinoyl] methyl]heptanoic acid], a specific inhibitor of plasma carboxypeptidase B (2004), J. Pharmacol. Exp. Ther., 309, 607-615.
[Kato 2000] Kato, T.; Akatsu, H.; Sato, T.; Matsuo, S.; Yamamoto, T.; Campbell, W.; Hotta, N.; Okada, N.; Okada, H. Molecular cloning and partial characterization of rat procarboxypeptidase R and carboxypeptidase N (2000), Microbiol. Immunol., 44, 719-728.
[Komura 2002] Komura, H.; Shimomura, Y.; Yumoto, M.; Katsuya, H.; Okada, N.; Okada, H. Heat stability of carboxypeptidase R of experimental animals (2002), Microbiol. Immunol., 46, 217-223.
[Helwig 2013] Helwig, M.; Herwig, A.; Heldmaier, G.; Barrett, P.; Mercer, J.G.; Klingenspor, M. Photoperiod-dependent regulation of carboxypeptidase E affects the selective processing of neuropeptides in the seasonal Siberian hamster (Phodopus sungorus) (2013), J. Neuroendocrinol., 25, 190-197.
[Wu 2017] Wu, T.Y.; Wang, Y.S.; Song, Y.C.; Chen, Z.Y.; Chen, Y.T.; Chiu, C.C.; Wu, C.Y. Fine-tune regulation of carboxypeptidase N1 controls vascular patterning during zebrafish development (2017), Sci. Rep., 7, 1852 .